# SEC14L2 (SEC14 like lipid binding 2)

Organism: Homo sapiens
Source: TRRUST v2
Content: regulatory links found by sentence-based text mining and checked by hand

Targets, direction not stated (1):
- PSMB9 (proteasome 20S subunit beta 9): PMID 7699330
